Complex: GLUK1-GLUK3 glutamate ionotropic kainate-type receptor complex
Organism: Homo sapiens
Complex Portal accession: CPX-8550
Also called: Glutamate receptor complex; GRIK1/3 receptor complex; GluK1/K3 receptor complex; KAR receptor complex
Assembly: Heterotetramer

An ionotropic glutamate receptor which localizes either post-synaptically to drive synaptic depolarization or pre-synaptically to regulate neurotransmitter release. Belonging to the kainate-type glutamate receptors (KARs) sub-family, GluKs are ligand-gated cation channels activated by the neurotransmitter l-glutamate. GluKs play complex roles in neural development and CNS function.

Properties: Binding to L-glutamate results in a conformational change which leads to the opening of the cation channel. This causes the conversion of a chemical signal into an electrical impulse and an influx of calcium and sodium ions, leading to membrane depolarization. The receptor then desensitizes rapidly and enters a transient inactive state, characterized by the presence of the bound agonist. GLUK1-GLUK3 tetramers may form in combinations of 2:2, 3:1 or 1:3 stoichiometries.

Gene Ontology: kainate selective glutamate receptor complex (GO:0032983); glutamate receptor signaling pathway (GO:0007215); glutamate binding (GO:0016595); glutamatergic synapse (GO:0098978); kainate selective glutamate receptor activity (GO:0015277)

Components:
GRIK1 (Glutamate receptor ionotropic, kainate 1, UniProt P39086), 3 copies
GRIK3 (Glutamate receptor ionotropic, kainate 3, UniProt Q13003), 3 copies

Evidence: biological system reconstruction evidence based on orthology evidence used in manual assertion (ECO:0005544)
References: PMID 34706237